Text mining of the figure suggests these Homo sapiens genes: SOS1, CAT, SOS2, CLC

Caption: Putative salt tolerance mechanisms in an ideal halophyte plant (modified from Zhao et al. [], Arif et al. [], Arbelet-Bonnin et al. [], Tran et al. [], and Himabindu et al. []. The absorption of Na+ in plant cells is counterbalanced by active Na+ extrusion through SOS1 Na+/H+ exchanger (I). The RBOH-mediated ROS formation in the plasma membrane can activate ANN1-induced Ca2+-signaling pathway (I). The Na+ bound GIPCs can trigger Ca2+ influx through an unknown Ca2+ channel (I). Ca2+ influx mediated by either ANN1 or GIPCs is essential for activating the SOS-signaling pathway (I). The SOS3 relays salt-triggered Ca2+ signals to SOS2 kinase, forming the SOS3-SOS2 protein complex that phosphorylates SOS1 to induce Na+ efflux (I). To maintain ion homeostasis, halophytes can also sequestrate excess Na+ into the vacuoles and/or excrete Na+ via two unique structures, namely salt glands and salt bladders (II and III). It is also possible to avoid excessive Na+ accumulation in the cytosol by sequestrating it into the vacuoles (IV). Predominantly, Na+-sequestration in the vacuoles is conferred by tonoplast-based Na+/H+ exchangers of the NHX family (e.g., NHX1 or NHX2), fueled by either H+-PPase or H+-ATPase pumps (IV). Another equally important mechanism of vacuolar Na+-sequestration is the efficient control of tonoplast slow vacuolar (SV) and fast vacuolar (FV) activating ion channels, which may allow vacuolar Na+ to leak back into the cytosol (IV). Once, if both channels are downregulated or blocked by choline, Na+ leakage is inhibited, resulting in an increased level of salt tolerance (IV). On the other hand, Cl− influx in the vacuoles is mediated by CLC (IV). To maintain cytosolic Ca2+ homeostasis under saline conditions, the influx of Ca2+ into the vacuole is mediated by CAX1 (IV). In response to salt stress, halophytes often accumulate various osmoprotectants, including proline, total free amino acids, sugars, polyols, glycine betaine, and GABA, which play vital roles in conferring an efficient osmotic adjustment (V). In addition, changes in the levels of different phytohormones may also help in stress adaptation; for instance, increased ABA level aids in controlling stomatal closure to maintain better water status at the tissue level (VI). It is worth mentioning that changes in the levels of phytohormones (e.g., JA, SA, and GA) in halophytes under salt stress varies dependently on the type of halophytes (VI). Furthermore, excessive salt accumulation can trigger oxidative stress via overproduction of ROS, such as O2•– and H2O2 (VII). To fight against ROS-mediated oxidative damage, halophytes induce a vibrant antioxidant defense system by activating both enzymatic (SOD, CAT, APX, MDHAR, DHAR, GR, GPX, and GST) and non-enzymatic (AsA and GSH) antioxidants (VII). Abbreviations: ABA, abscisic acid; ANN1, annexin1; APX, ascorbate peroxidase; AsA, ascorbic acid; CAT, catalase; CAX, Ca2+/H+ exchanger; CLC, chloride channel (H+/Cl– antiporter); DHA, dehydroascorbate; DHAR, dehydroascorbate reductase; EBC, epidermal bladder cell; GA, gibberellic acid; GIPC, glycosyl inositol phosphoryl ceramide; GST, glutathione S-transferase; GPX, glutathione peroxidase; GSH, glutathione; GSSG, oxidized glutathione; GR, glutathione reductase; GABA, gamma amino butyric acid; H2O2, hydrogen peroxide; JA, jasmonic acid; MDHA, monodehydroascorbate; MDHAR, monodehydroascorbate reductase; NHX, Na+/H+ exchanger; O2•–, superoxide; RBOH, respiratory burst oxidase homolog; ROS, reactive oxygen species; SOS, salt overly sensitive system; SA, salicylic acid; SOD, superoxide dismutase; V-PPase, vacuolar pyrophosphatase; V-ATPase, vacuolar H+ ATPase.
Paper: Adaptive Mechanisms of Halophytes and Their Potential in Improving Salinity Tolerance in Plants. Md. Mezanur Rahman, et al. Int J Mol Sci. 2021 Oct;22(19):10733. PMC8509322, F3
Pathway figure: Adaptive Mechanisms of Halophytes and Their Potential in Improving Salinity Tolerance in Plants
